Reactions and enzymes of one metabolic pathway
- sulfide-cytochrome-c reductase (flavocytochrome c) (EC 1.8.2.3): hydrogen sulfide + oxidized c-type cytochrome = sulfur(0) + reduced c-type cytochrome + H+
   note: natural substrates, generic, protein
   ids: MetaCyc RXN-8156
Gene names in square brackets are Swiss-Prot proteins with that EC number.

Pathway: sulfide oxidation II (flavocytochrome c) (MetaCyc pathway; reactions matched in BKMS-react)